Pathway figure: Simplified schematic of major energy pathways in the brain includes glycolysis, which takes place in the cytosol and produces pyruvate, which enters mitochondria and is converted into acetyl-CoA that enters the tricarboxylic acid (TCA) cycle
Paper: Assessing Metabolism and Injury in Acute Human Traumatic Brain Injury with Magnetic Resonance Spectroscopy: Current and Future Applications. Matthew G. Stovell, et al. Front Neurol. 2017;8:426. PMC5600917, F1
Possible Homo sapiens genes, matched automatically to the figure's text: WDTC1

Caption: Simplified schematic of major energy pathways in the brain includes glycolysis, which takes place in the cytosol and produces pyruvate, which enters mitochondria and is converted into acetyl-CoA that enters the tricarboxylic acid (TCA) cycle. Alternatively, pyruvate can stay in the cytosol and is converted into lactate that is exported out of the cell. The pentose phosphate pathway takes place in the cytosol and is an alternative pathway that can be upregulated after injury; it is an important source of NADPH used to produce the reduced form of glutathione (GSH) for preventing oxidative stress. This figure was originally published by Carpenter et al. (). © 2014 The Authors. Published by Elsevier B.V. Open Access under a CC–BY license.
